Organism: Homo sapiens

Steps in order:

1. Phosphorylation reaction
Inputs: MKK3/6
Outputs: MKK3/6_p {phosphorylated}
Compartment: cytosol
Catalyst: TAK1_act [extrinsic component of cytoplasmic side of plasma membrane]
Where:
  MKK3/6: any of MAP2K3, MAP2K6
  MKK3/6_p: any of MAP2K3, MAP2K6
  TAK1_act: family of Homo sapiens MAP3K7; Caenorhabditis elegans mom-4
PMID: 16644098, 14687659, 16949582
Next: step 2

2. Phosphorylation reaction
Inputs: p38
Outputs: p38_p {phosphorylated}
Compartment: cytosol
Catalyst: MKK3/6_p {phosphorylated}
Where:
  p38: any of MAPK14, MAPK13, MAPK12, MAPK11
  p38_p: any of MAPK14, MAPK13, MAPK12, MAPK11
PMID: 16644098, 16854512, 16949582
Next: step 3

3. Translocation
Inputs: p38_p {phosphorylated} [cytosol]
Outputs: p38_p {phosphorylated} [nucleus]
PMID: 12700180
Next: step 4

4. Phosphorylation reaction
Inputs: ATF-2
Outputs: ATF-2_p {phosphorylated}
Compartment: nucleus
Catalyst: p38_p {phosphorylated}
Where:
  ATF-2: any of ATF2
  ATF-2_p: any of ATF2
PMID: 16644098, 12700180

Participating genes (8): ATF2, MAP2K3, MAP2K6, MAP3K7, MAPK11, MAPK12, MAPK13, MAPK14
Caenorhabditis elegans genes: mom-4

Pathway: p38 cascade ( TGF-beta signaling(through TAK1) )
INOH (Pathway Commons 12) P2

PMID: 12700180, 8663074, 16854512, 16949582